Organism: Flavobacterium psychrophilum (strain ATCC 49511 / DSM 21280 / CIP 103535 / JIP02/86)

Sub-pathway: heme A from heme O
Step 1 of 1: Heme A synthase, gene ctaA (FP1645), UniProt A6H039, EC 1.17.99.9
  Fe(II)-heme o + 2 A + H2O => Fe(II)-heme a + 2 AH2 [RHEA:63388]
  Cofactors: heme b
  Location: Cell membrane; Multi-pass membrane protein
  Evidence for the pathway: by sequence model

Pathway: heme A biosynthesis (porphyrin-containing compound metabolism) in Flavobacterium psychrophilum (strain ATCC 49511 / DSM 21280 / CIP 103535 / JIP02/86).
